Curated chemical-gene interactions, Comparative Toxicogenomics Database
Organism: organism not stated

The compound results in decreased activity of protein:
- RPS6KA1, RPS6KA2, RPS6KA3, RPS6KA6 (PMID 21488662)

The compound results in decreased phosphorylation of protein:
- GSK3B, STK11 (PMID 21488662)

Compound: BI D1870 (MeSH C516541)
